(R)-Methyl-malonyl-CoA = (S)-Methyl-malonyl-CoA ( Propanoate metabolism )

Organism: Homo sapiens
Source: INOH (Pathway Commons 12) MI0030619

Steps:

Reaction 1: Isomerization
Reaction: (R)-Methyl-malonyl-CoA <=> (S)-Methyl-malonyl-CoA
Compartment: cell
Catalyst: MCEE

Genes (1): MCEE